fabp1b.2 (ZFIN:ZDB-GENE-100318-6)
GO-CAM causal activity model. Organism: Danio rerio.

Annotated activities:
- fabp1b.2 acts causally upstream of or within response to lipid [direct assay: PMID 26658423]